Olfr366 (MGI:MGI:3030200)
GO-CAM causal activity model. Organism: Mus musculus.

Annotated activities:
- Or1af1 acts causally upstream of or within sensory perception of smell [sequence alignment: PMID 14611657]
- Or1af1 acts causally upstream of or within G protein-coupled receptor signaling pathway [sequence alignment: PMID 14611657]
- Or1af1 has olfactory receptor activity [sequence alignment: PMID 14611657]
Other statements:
- Or1af1 (located in membrane) [sequence alignment: PMID 14611657]